Ortholog: protein FAM98B
KEGG ortholog K15434
Symbol: FAM98B

Functional classification
* KEGG Orthology (KO) > Brite Hierarchies > Protein families: genetic information processing > Transfer RNA biogenesis
* Transfer RNA biogenesis > Eukaryotic type > tRNA spricing factors > tRNA splicing ligase complex

Genes in model organisms
* Homo sapiens (human): TSLIG3B
* Mus musculus (house mouse): Fam98b
* Rattus norvegicus (rat): Fam98b
* Danio rerio (zebrafish): tslig3b

References
* Perez-Gonzalez A et al. hCLE/C14orf166 associates with DDX1-HSPC117-FAM98B in a novel transcription-dependent shuttling RNA-transporting complex. PLoS One 9:e90957 (2014) doi:10.1371/journal.pone.0090957
